Cell Envelope Biosynthesis, Peptidoglycan Biosynthesis in Pseudomonas putida KT2440
Subsystem of iJN1463, a genome-scale metabolic model of Pseudomonas putida KT2440. It holds 51 reactions and 29 genes.

1. Glutamine-fructose-6-phosphate transaminase (GF6PTA), EC 2.6.1.16
   D-Fructose 6-phosphate + L-Glutamine -> D-Glucosamine 6-phosphate + L-Glutamate  (cytosol)
   Genes: glmS
   MetaNetX MNXR100107

2. UDP-N-acetylmuramoyl-L-alanyl-D-glutamyl-meso-2,6-diaminopimelate synthetase (UAAGDS), EC 6.3.2.13
   Meso-2,6-Diaminoheptanedioate + ATP + UDP-N-acetylmuramoyl-L-alanyl-D-glutamate -> ADP + H+ + Phosphate + UDP-N-acetylmuramoyl-L-alanyl-D-gamma-glutamyl-meso-2,6-diaminopimelate  (cytosol)
   Genes: murE
   MetaNetX MNXR105013

3. UDP-N-acetylmuramoyl-L-alanyl-D-glutamyl-meso-2,6-diaminopimeloyl-D-alanyl-D-alanine synthetase (UGMDDS), EC 6.3.2.10
   D-Alanyl-D-alanine + ATP + UDP-N-acetylmuramoyl-L-alanyl-D-gamma-glutamyl-meso-2,6-diaminopimelate -> ADP + H+ + Phosphate + UDP-N-acetylmuramoyl-L-alanyl-D-glutamyl-meso-2,6-diaminopimeloyl-D-alanyl-D-alanine  (cytosol)
   Genes: murF
   MetaNetX MNXR105094

4. Phospho-N-acetylmuramoyl-pentapeptide-transferase (meso-2,6-diaminopimelate) (PAPPT3), EC 2.7.8.13
   Undecaprenyl phosphate + UDP-N-acetylmuramoyl-L-alanyl-D-glutamyl-meso-2,6-diaminopimeloyl-D-alanyl-D-alanine -> Undecaprenyl-diphospho-N-acetylmuramoyl-L-alanyl-D-glutamyl-meso-2,6-diaminopimeloyl-D-alanyl-D-alanine + UMP  (cytosol)
   Genes: mraY
   MetaNetX MNXR102373

5. UDP-N-acetylglucosamine-N-acetylmuramyl-(pentapeptide)pyrophosphoryl-undecaprenol N-acetylglucosamine transferase (UAGPT3), EC 2.4.1.227
   UDP-N-acetyl-D-glucosamine + Undecaprenyl-diphospho-N-acetylmuramoyl-L-alanyl-D-glutamyl-meso-2,6-diaminopimeloyl-D-alanyl-D-alanine -> H+ + Undecaprenyl-diphospho-N-acetylmuramoyl-(N-acetylglucosamine)-L-ala-D-glu-meso-2,6-diaminopimeloyl-D-ala-D-ala + UDP  (cytosol)
   Genes: murG
   Rhea 31228, 31227; KEGG R05032, R06174; MetaNetX MNXR139325

6. Murein polymerizing transglycosylase (MPTG)
   2 Undecaprenyl-diphospho-N-acetylmuramoyl-(N-acetylglucosamine)-L-ala-D-glu-meso-2,6-diaminopimeloyl-D-ala-D-ala [cytosol] -> 2 H+ [cytosol] + Two linked disacharide pentapeptide murein units (uncrosslinked, middle of chain) [periplasm] + 2 Undecaprenyl diphosphate [cytosol]
   Genes: (pbpC and ftsW and murJ) or (mrcB and ftsW and murJ) or (mrcA and ftsW and murJ) or (mtgA and ftsW and murJ)
   MetaNetX MNXR143249

7. Murein crosslinking transpeptidase 1A:(A2pm->D-ala) (periplasm) (MCTP1App)
   Two linked disacharide pentapeptide murein units (uncrosslinked, middle of chain) -> D-Alanine + Two disacharide linked murein units, pentapeptide crosslinked tetrapeptide (A2pm->D-ala) (middle of chain)  (periplasm)
   Genes: mrcA or mrcB or mrdA-I or mrdA-II or ftsI
   MetaNetX MNXR101426

8. Murein D,D-carboxypeptidase (murein5px4p) (periplasm) (MDDCP1pp), EC 3.4.16.4
   H2O + Two disacharide linked murein units, pentapeptide crosslinked tetrapeptide (A2pm->D-ala) (middle of chain) -> D-Alanine + Two disacharide linked murein units, tetrapeptide corsslinked tetrapeptide (A2pm->D-ala) (middle of chain)  (periplasm)
   Genes: dacA or dacB
   MetaNetX MNXR143206

9. Murein D,D-endopeptidase (murein4px4p) (periplasm) (MDDEP1pp)
   H2O + Two disacharide linked murein units, tetrapeptide corsslinked tetrapeptide (A2pm->D-ala) (middle of chain) -> Two linked disacharide tetrapeptide murein units (uncrosslinked, middle of chain)  (periplasm)
   Genes: dacB or pbpG
   MetaNetX MNXR143210

10. Murein L,D-carboxypeptidase (murein4p4p) (periplasm) (MLDCP1Bpp), EC 3.4.17.13
   H2O + Two linked disacharide tetrapeptide murein units (uncrosslinked, middle of chain) -> D-Alanine + Two linked disacharide tetrapeptide and tripeptide murein units (uncrosslinked, middle of chain)  (periplasm)
   MetaNetX MNXR143238

11. Murein L,D-carboxypeptidase (murein4p3p) (periplasm) (MLDCP2Bpp), EC 3.4.17.13
   H2O + Two linked disacharide tetrapeptide and tripeptide murein units (uncrosslinked, middle of chain) -> D-Alanine + Two linked disacharide tripeptide murein units (uncrosslinked, middle of chain)  (periplasm)
   MetaNetX MNXR143240

12. Murein lytic transglycosylase (murein3p3p) (periplasm) (MLTGY3pp)
   Two linked disacharide tripeptide murein units (uncrosslinked, middle of chain) -> 2 N-Acetyl-D-glucosamine(anhydrous)N-Acetylmuramyl-tripeptide  (periplasm)
   Genes: mltB or PP_4971 or PP_2130
   MetaNetX MNXR143247

13. N-Acetyl-D-glucosamine(anhydrous)N-Acetylmuramyl-tripeptide amidase (periplasm) (AGM3PApp)
   N-Acetyl-D-glucosamine(anhydrous)N-Acetylmuramyl-tripeptide + H2O -> L-alanine-D-glutamate-meso-2,6-diaminoheptanedioate + N-Acetyl-D-glucosamine(anhydrous)N-Acetylmuramic acid  (periplasm)
   Genes: amiC
   MetaNetX MNXR95543

14. Murein lytic transglycosylase (murein4p3p) (periplasm) (MLTGY2pp)
   Two linked disacharide tetrapeptide and tripeptide murein units (uncrosslinked, middle of chain) -> N-Acetyl-D-glucosamine(anhydrous)N-Acetylmuramyl-tripeptide + N-Acetyl-D-glucosamine(anhydrous)N-Acetylmuramyl-tetrapeptide  (periplasm)
   Genes: mltB or PP_4971 or PP_2130
   MetaNetX MNXR143246

15. N-Acetyl-D-glucosamine(anhydrous)N-Acetylmuramyl-tetrapeptide amidase (periplasm) (AGM4PApp)
   N-Acetyl-D-glucosamine(anhydrous)N-Acetylmuramyl-tetrapeptide + H2O -> L-alanine-D-glutamate-meso-2,6-diaminoheptanedioate-D-alanine + N-Acetyl-D-glucosamine(anhydrous)N-Acetylmuramic acid  (periplasm)
   Genes: amiC
   MetaNetX MNXR95546

16. Tetrapeptide L,D-carboxypeptidase (periplasm) (4PCPpp)
   L-alanine-D-glutamate-meso-2,6-diaminoheptanedioate-D-alanine + H2O -> L-alanine-D-glutamate-meso-2,6-diaminoheptanedioate + D-Alanine  (periplasm)
   MetaNetX MNXR95049

17. N-Acetyl-D-glucosamine(anhydrous)N-Acetylmuramyl-tetrapeptide L,D-carboxypeptidase (periplasmic) (AGM4PCPpp)
   N-Acetyl-D-glucosamine(anhydrous)N-Acetylmuramyl-tetrapeptide + H2O -> D-Alanine + N-Acetyl-D-glucosamine(anhydrous)N-Acetylmuramyl-tripeptide  (periplasm)
   MetaNetX MNXR95547

18. Murein lytic transglycosylase (murein4p4p) (periplasm) (MLTGY1pp)
   Two linked disacharide tetrapeptide murein units (uncrosslinked, middle of chain) -> 2 N-Acetyl-D-glucosamine(anhydrous)N-Acetylmuramyl-tetrapeptide  (periplasm)
   Genes: mltB or PP_2130 or PP_4971
   MetaNetX MNXR143245

19. Murein D,D-endopeptidase (murein5px4p) (periplasm) (MDDEP3pp)
   H2O + Two disacharide linked murein units, pentapeptide crosslinked tetrapeptide (A2pm->D-ala) (middle of chain) -> Two linked disacharide pentapeptide and tetrapeptide murein units (uncrosslinked, middle of chain)  (periplasm)
   Genes: dacB or pbpG
   MetaNetX MNXR101436

20. Murein D,D-carboxypeptidase (murein5p4p) (periplasm) (MDDCP4pp), EC 3.4.16.4
   H2O + Two linked disacharide pentapeptide and tetrapeptide murein units (uncrosslinked, middle of chain) -> D-Alanine + Two linked disacharide tetrapeptide murein units (uncrosslinked, middle of chain)  (periplasm)
   Genes: dacA or dacB
   MetaNetX MNXR143208

21. Murein L,D-carboxypeptidase (murein5px4p) (periplasm) (MLDCP1App), EC 3.4.17.13
   H2O + Two disacharide linked murein units, pentapeptide crosslinked tetrapeptide (A2pm->D-ala) (middle of chain) -> D-Alanyl-D-alanine + Two disacharide linked murein units, tripeptide crosslinked tetrapeptide (A2pm->D-ala) (middle of chain)  (periplasm)
   MetaNetX MNXR143237

22. Murein D,D-endopeptidase (murein3px4p) (periplasm) (MDDEP2pp)
   H2O + Two disacharide linked murein units, tripeptide crosslinked tetrapeptide (A2pm->D-ala) (middle of chain) -> Two linked disacharide tetrapeptide and tripeptide murein units (uncrosslinked, middle of chain)  (periplasm)
   Genes: dacB or pbpG
   MetaNetX MNXR101435

23. Murein crosslinking transpeptidase 1B:(A2pm->A2pm) (periplasm) (MCTP1Bpp)
   Two linked disacharide pentapeptide murein units (uncrosslinked, middle of chain) -> D-Alanyl-D-alanine + Two disacharide linked murein units, pentapeptide corsslinked tripeptide (A2pm->A2pm) (middle of chain)  (periplasm)
   Genes: mrcA or mrcB
   MetaNetX MNXR143204

24. Murein L,D-carboxypeptidase (murein5px3p) (periplasm) (MLDCP3App), EC 3.4.17.13
   H2O + Two disacharide linked murein units, pentapeptide corsslinked tripeptide (A2pm->A2pm) (middle of chain) -> D-Alanyl-D-alanine + Two disacharide linked murein units, tripeptide crosslinked tripeptide (A2pm->A2pm) (middle of chain)  (periplasm)
   MetaNetX MNXR143241

25. Murein L,D-endopeptidase (murein3px3p) (periplasm) (MLDEP1pp)
   H2O + Two disacharide linked murein units, tripeptide crosslinked tripeptide (A2pm->A2pm) (middle of chain) -> Two linked disacharide tripeptide murein units (uncrosslinked, middle of chain)  (periplasm)
   MetaNetX MNXR143242

26. Murein L,D-endopeptidase (murein5px3p) (periplasm) (MLDEP2pp)
   H2O + Two disacharide linked murein units, pentapeptide corsslinked tripeptide (A2pm->A2pm) (middle of chain) -> Two linked disacharide pentapeptide and tripeptide murein units (uncrosslinked, middle of chain)  (periplasm)
   MetaNetX MNXR143243

27. Murein D,D-carboxypeptidase (murein5p3p) (periplasm) (MDDCP5pp), EC 3.4.16.4
   H2O + Two linked disacharide pentapeptide and tripeptide murein units (uncrosslinked, middle of chain) -> D-Alanine + Two linked disacharide tetrapeptide and tripeptide murein units (uncrosslinked, middle of chain)  (periplasm)
   Genes: dacB or dacA
   MetaNetX MNXR143209

28. Murein D,D-carboxypeptidase (murein5p5p) (periplasm) (MDDCP3pp), EC 3.4.16.4
   H2O + Two linked disacharide pentapeptide murein units (uncrosslinked, middle of chain) -> D-Alanine + Two linked disacharide pentapeptide and tetrapeptide murein units (uncrosslinked, middle of chain)  (periplasm)
   Genes: dacB or dacA
   MetaNetX MNXR101431

29. Murein L,D-carboxypeptidase (murein5p5p) (periplasm) (MLDCP2App), EC 3.4.17.13
   H2O + Two linked disacharide pentapeptide murein units (uncrosslinked, middle of chain) -> D-Alanyl-D-alanine + Two linked disacharide pentapeptide and tripeptide murein units (uncrosslinked, middle of chain)  (periplasm)
   MetaNetX MNXR143239

30. Murein polymerizing transglycosylase 2 (three linked units) (MPTG2)
   Two linked disacharide pentapeptide murein units (uncrosslinked, middle of chain) [periplasm] + Undecaprenyl-diphospho-N-acetylmuramoyl-(N-acetylglucosamine)-L-ala-D-glu-meso-2,6-diaminopimeloyl-D-ala-D-ala [cytosol] -> H+ [cytosol] + Three linked disacharide pentapeptide murein units (uncrosslinked, middle of chain) [periplasm] + Undecaprenyl diphosphate [cytosol]
   Genes: (pbpC and ftsW and murJ) or (mrcB and ftsW and murJ) or (mrcA and ftsW and murJ) or (mtgA and ftsW and murJ)
   MetaNetX MNXR143250

31. Murein crosslinking transpeptidase 1A:(A2pm->D-ala) (periplasm) (MCTP2App)
   Three linked disacharide pentapeptide murein units (uncrosslinked, middle of chain) -> 2 D-Alanine + Three disacharide linked murein units (pentapeptide crosslinked tetrapeptide (A2pm->D-ala) tetrapeptide corsslinked tetrapeptide (A2pm->D-ala)) (middle of chain)  (periplasm)
   Genes: ftsI or mrcA or mrdA-I or mrcB
   MetaNetX MNXR143205

32. Murein D,D-carboxypeptidase (murein5px4px4p) (periplasm) (MDDCP2pp), EC 3.4.16.4
   H2O + Three disacharide linked murein units (pentapeptide crosslinked tetrapeptide (A2pm->D-ala) tetrapeptide corsslinked tetrapeptide (A2pm->D-ala)) (middle of chain) -> D-Alanine + Three disacharide linked murein units (tetrapeptide crosslinked tetrapeptide (A2pm->D-ala) & tetrapeptide corsslinked tetrapeptide (A2pm->D-ala)) (middle of chain)  (periplasm)
   Genes: dacB or dacA
   MetaNetX MNXR143207

33. Murein D,D-endopeptidase (murein4px4px4p) (periplasm) (MDDEP4pp)
   H2O + Three disacharide linked murein units (tetrapeptide crosslinked tetrapeptide (A2pm->D-ala) & tetrapeptide corsslinked tetrapeptide (A2pm->D-ala)) (middle of chain) -> Three disacharide linked murein units (tetrapeptide crosslinked tetrapeptide (A2pm->D-ala), one uncrosslinked tetrapaptide) (middle of chain)  (periplasm)
   Genes: dacB or pbpG
   MetaNetX MNXR143211

34. Murein lytic transglycosylase (murein4px4p4p) (periplasm) (MLTGY4pp)
   Three disacharide linked murein units (tetrapeptide crosslinked tetrapeptide (A2pm->D-ala), one uncrosslinked tetrapaptide) (middle of chain) -> N-Acetyl-D-glucosamine(anhydrous)N-Acetylmuramyl-tetrapeptide + Two disacharide linked murein units, tetrapeptide corsslinked tetrapeptide (A2pm->D-ala) (middle of chain)  (periplasm)
   Genes: mltB or PP_4971 or PP_2130
   MetaNetX MNXR143248

35. Undecaprenyl-diphosphatase (UDCPDP)
   H2O + Undecaprenyl diphosphate -> H+ + Phosphate + Undecaprenyl phosphate  (cytosol)
   Genes: uppP
   Rhea 17069, 17070; MetaNetX MNXR105042

36. Undecaprenyl-diphosphatase (periplasm) (UDCPDPpp)
   H2O + Undecaprenyl diphosphate -> H+ + Phosphate + Undecaprenyl phosphate  (periplasm)
   Genes: uppP
   Rhea 17069, 17070; MetaNetX MNXR105042

37. N-Acetyl-D-glucosamine(anhydrous)N-Acetylmuramyl-tetrapeptide amidase (AGM4PA)
   N-Acetyl-D-glucosamine(anhydrous)N-Acetylmuramyl-tetrapeptide + H2O -> L-alanine-D-glutamate-meso-2,6-diaminoheptanedioate-D-alanine + N-Acetyl-D-glucosamine(anhydrous)N-Acetylmuramic acid  (cytosol)
   Genes: ampD
   MetaNetX MNXR95546

38. UDP-N-acetylmuramate:L-alanyl-gamma-D-glutamyl-meso-diaminopimelate-D-alanine ligase (UM4PL)
   L-alanine-D-glutamate-meso-2,6-diaminoheptanedioate-D-alanine + ATP + UDP-N-acetylmuramate -> ADP + H+ + Phosphate + UDP-N-acetylmuramoyl-L-alanyl-D-gamma-glutamyl-meso-2,6-diaminopimelate-D-alanine  (cytosol)
   Genes: mpl
   MetaNetX MNXR143441

39. UDP-N-acetylmuramoyl-L-alanyl-D-gamma-glutamyl-meso-2,6-diaminopimelate-D-alanine L,D-carboxypeptidase (UM4PCP)
   H2O + UDP-N-acetylmuramoyl-L-alanyl-D-gamma-glutamyl-meso-2,6-diaminopimelate-D-alanine -> D-Alanine + UDP-N-acetylmuramoyl-L-alanyl-D-gamma-glutamyl-meso-2,6-diaminopimelate  (cytosol)
   Genes: PP_4799
   MetaNetX MNXR105116

40. D-alanine-D-alanine ligase (reversible) (ALAALAr), EC 6.3.2.4
   2 D-Alanine + ATP <-> ADP + D-Alanyl-D-alanine + H+ + Phosphate  (cytosol)
   Genes: ddlA or ddlB
   Rhea 11226, 11224; KEGG R01150; MetaNetX MNXR95678

41. Tetrapeptide L,D-carboxypeptidase (4PCP)
   L-alanine-D-glutamate-meso-2,6-diaminoheptanedioate-D-alanine + H2O -> L-alanine-D-glutamate-meso-2,6-diaminoheptanedioate + D-Alanine  (cytosol)
   Genes: PP_4799
   MetaNetX MNXR95049

42. UDP-N-acetylmuramate:L-alanyl-gamma-D-glutamyl-meso-diaminopimelate ligase (UM3PL)
   L-alanine-D-glutamate-meso-2,6-diaminoheptanedioate + ATP + UDP-N-acetylmuramate -> ADP + H+ + Phosphate + UDP-N-acetylmuramoyl-L-alanyl-D-gamma-glutamyl-meso-2,6-diaminopimelate  (cytosol)
   Genes: mpl
   MetaNetX MNXR143440

43. N-Acetyl-D-glucosamine(anhydrous)N-Acetylmuramyl beta -1,4-N-acetylglucosaminidase (AGMH)
   N-Acetyl-D-glucosamine(anhydrous)N-Acetylmuramic acid + H2O -> N-Acetyl-D-glucosamine + 1,6-anhydrous-N-Acetylmuramate  (cytosol)
   Genes: nagZ
   MetaNetX MNXR95550

44. 1,6-anhydrous-N-Acetylmuramate kinase (ANHMK)
   1,6-anhydrous-N-Acetylmuramate + ATP + H2O -> N-acetylmuramate 6-phosphate + ADP + H+  (cytosol)
   Genes: anmK
   MetaNetX MNXR95840

45. N-Acetyl-D-glucosamine(anhydrous)N-Acetylmuramyl-tetrapeptide L,D-carboxypeptidase (AGM4PCP)
   N-Acetyl-D-glucosamine(anhydrous)N-Acetylmuramyl-tetrapeptide + H2O -> D-Alanine + N-Acetyl-D-glucosamine(anhydrous)N-Acetylmuramyl-tripeptide  (cytosol)
   Genes: PP_4799
   MetaNetX MNXR95547

46. N-Acetyl-D-glucosamine(anhydrous)N-Acetylmuramyl-tripeptide amidase (AGM3PA)
   N-Acetyl-D-glucosamine(anhydrous)N-Acetylmuramyl-tripeptide + H2O -> L-alanine-D-glutamate-meso-2,6-diaminoheptanedioate + N-Acetyl-D-glucosamine(anhydrous)N-Acetylmuramic acid  (cytosol)
   Genes: ampD
   MetaNetX MNXR95543

47. N-Acetyl-D-glucosamine(anhydrous)N-Acetylmuramyl-tripeptide beta -1,4-N-acetylglucosaminidase (AGM3PH)
   N-Acetyl-D-glucosamine(anhydrous)N-Acetylmuramyl-tripeptide + H2O -> N-Acetyl-D-glucosamine + 1,6-anhydrous-N-Acetylmuramyl-tripeptide  (cytosol)
   Genes: nagZ
   MetaNetX MNXR95544

48. Anhydrous-N-Acetylmuramyl-tripeptide amidase (AM3PA)
   1,6-anhydrous-N-Acetylmuramyl-tripeptide + H2O -> L-alanine-D-glutamate-meso-2,6-diaminoheptanedioate + 1,6-anhydrous-N-Acetylmuramate  (cytosol)
   Genes: ampD
   MetaNetX MNXR95792

49. N-Acetyl-D-glucosamine(anhydrous)N-Acetylmuramyl-tetrapeptide beta -1,4-N-acetylglucosaminidase (AGM4PH)
   N-Acetyl-D-glucosamine(anhydrous)N-Acetylmuramyl-tetrapeptide + H2O -> N-Acetyl-D-glucosamine + 1,6-anhydrous-N-Acetylmuramyl-tetrapeptide  (cytosol)
   Genes: nagZ
   MetaNetX MNXR95548

50. Anhydrous-N-Acetylmuramyl-tetrapeptide amidase (AM4PA)
   1,6-anhydrous-N-Acetylmuramyl-tetrapeptide + H2O -> L-alanine-D-glutamate-meso-2,6-diaminoheptanedioate-D-alanine + 1,6-anhydrous-N-Acetylmuramate  (cytosol)
   Genes: ampD
   MetaNetX MNXR95793

51. Anhydrous-N-Acetylmuramyl-tetrapeptide L,D-carboxypeptidase (AM4PCP)
   1,6-anhydrous-N-Acetylmuramyl-tetrapeptide + H2O -> D-Alanine + 1,6-anhydrous-N-Acetylmuramyl-tripeptide  (cytosol)
   Genes: PP_4799
   MetaNetX MNXR95794

Genes: ampD, PP_4799, anmK, glmS, mrcA, mrcB, mrdA-I, mrdA-II, ftsI, dacA, dacB, pbpG, mltB, PP_2130, PP_4971, pbpC, ftsW, murJ, mtgA, mraY, murE, murG, uppP, murF, mpl, amiC, nagZ, ddlA, ddlB